MNXR143739: alpha-1,6-mannosyl-glycoprotein 2-beta-N-acetylglucosaminyltransferase

Reaction: UDP (MNXM1102128) + H(+) (MNXM1) + N(4)-{beta-D-GlcNAc-(1->2)-alpha-D-Man-(1->3)-[beta-D-GlcNAc-(1->2)-alpha-D-Man-(1->6)]-beta-D-Man-(1->4)-beta-D-GlcNAc-(1->4)-beta-D-GlcNAc}-L-Asn residue (MNXM728826) = UDP-N-acetyl-alpha-D-glucosamine (MNXM1104529) + an N(4)-{beta-D-GlcNAc-(1->2)-alpha-D-Man-(1->3)-[alpha-D-Man-(1->6)]-beta-D-Man-(1->4)-beta-D-GlcNAc-(1->4)-beta-D-GlcNAc}-L-Asn residue (MNXM729127)
Mass and charge balanced.
EC numbers: 2.4.1.143 (alpha-1,6-mannosyl-glycoprotein 2-beta-N-acetylglucosaminyltransferase)

The same reaction in each source database:
- MetaCyc 2.4.1.143-RXN: UDP-N-acetyl-alpha-D-glucosamine + Man3(GlcNAc)3-[protein] => Man3(GlcNAc)4-[protein] + UDP + H+
